Organism: Homo sapiens

Regulation collected from pathway and interaction resources:
TSPAN3 (Tetraspanin-3) acts on [this gene product] [Cellinker, HPRD; PMID 31112308, 11309411]
ADAM10 (Disintegrin and metalloproteinase domain-containing protein 10) acts on [this gene product] [Cellinker; PMID 31112308]
ITGB1 (Integrin beta-1) acts on [this gene product] [Cellinker; PMID 11309411]
TSPAN33 (Tetraspanin-33) acts on [this gene product] [Cellinker; PMID 31112308]
Signalling regulators without a cited paper, each acts on [this gene product]: B4DFI2 [Baccin2019]; [this gene product] [Baccin2019, CellChatDB]; PTK2 [PhosphoSite]
AR (Androgen receptor) regulates transcription of [this gene product] [HTRIdb; PMID 20610535]
CREB1 (Cyclic AMP-responsive element-binding protein 1) induces transcription of [this gene product] [ExTRI, NTNU.Curated, Pavlidis2021; PMID 17226765]
GATA1 (Erythroid transcription factor) induces transcription of [this gene product] [Pavlidis2021; PMID 17226765]
GATA4 (Transcription factor GATA-4) induces transcription of [this gene product] [Pavlidis2021; PMID 17226765]
GATA6 (Transcription factor GATA-6) induces transcription of [this gene product] [Pavlidis2021; PMID 17226765]
NFYA (Nuclear transcription factor Y subunit alpha) induces transcription of [this gene product] [Pavlidis2021; PMID 17226765]
hsa-miR-205-5p targets the mRNA of [this gene product] [miRTarBase; PMID 33971623]
Small molecules without a cited paper, each acts on [this gene product]: 2187 [CancerDrugsDB]
Phosphorylation at Tyr191 by PTK2 [PhosphoSite]
Phosphorylation at Tyr192 by PTK2 [PhosphoSite]

Intercellular roles and location: adhesion, cell adhesion, cell surface, cell surface ligand, intracellular, plasma membrane, tight junction, transmembrane

Target: CLDN11
Identifier: O75508
Protein name: Claudin-11